Schematic diagram showing CSFV triggers RIG-I and MDA5 dependent signaling pathway to IRF-3 and NFKB activation to promote the production of antiviral and inflammatory cytokines in porcine alveolar macrophages
Classical swine fever virus triggers RIG-I and MDA5-dependent signaling pathway to IRF-3 and NF-κB activation to promote secretion of interferon and inflammatory cytokines in porcine alveolar macrophages. Xiao-Ying Dong, et al. Virol J. 2013;10:286-286. PMC3849481, Figure 6

Schematic diagram showing CSFV triggers RIG-I and MDA5 dependent signaling pathway to IRF-3 and NF-κB activation to promote the production of antiviral and inflammatory cytokines in porcine alveolar macrophages. Detection of CSFV Shimen strain by RIG-I and MDA5 activated a cascade of changes that lead to the higher protein expression of IPS-1, stimulated the nuclei accumulation of IRF-3 and NF-κB. As a result of such activation, antiviral factors IFN-α and IFN-β were apparently promoted, and inflammatory cytokines such as TNF-α, IL-6 and IL-β were heavily enhanced in PAMs following CSFV Shimen strain infection. Ablation of RIG-I and/or using shRNA resulted in negative modulation of the secretion of antiviral and inflammatory cytokines. ↑- up-regulation.

Possible Homo sapiens genes, matched automatically to the figure's text: TBK1, IK, IRF3, IL1B
